A KEGG ortholog group

Functional classification:
* KEGG Orthology (KO) > Not Included in Pathway or Brite > Unclassified: signaling and cellular processes > Transport

Name of this ortholog: alanine or glycine:cation symporter, AGCS family
KEGG ortholog K03310
Symbol: TC.AGCS

Genes in model organisms:
* Escherichia coli K-12 MG1655: yaaJ
* Bacillus subtilis subsp. subtilis 168: yflA, alsT, yrbD
* Pseudomonas aeruginosa PAO1: PA2252, PA2533, PA3641

Cross-references:
* COG: COG1115
* TC: 2.A.25
